SynGO synapse annotation of Plxnd1
Organism: Mus musculus
Type: Gene Ontology causal activity model
Rationale: Fig.3: "Deletion of plexin-D1 dramatically increases mEPSC frequency in direct pathway MSNs" Fig.4: "Deletion of plexin-D1 slightly decreases spine density in direct pathway MSNs" Fig.6: "Postnatal deletion of plexin-D1 perturbs spine density and mEPSC frequency in direct but not indirect pathway MSNs" Fig.7: "Loss of plexin-D1 in direct pathway MSNs selectively increases the strength of thalamostriatal glutamatergic inputs" Abstract: "Here we show that the interaction between the secreted semaphorin 3E (Sema3E) and its receptor Plexin-D1 is a critical determinant of synaptic specificity in cortico-thalamo-striatal circuits in mice. We find that sema3E is highly expressed in thalamostriatal projection neurons whereas, in the striatum, plexin-D1 is selectively expressed in direct pathway medium spiny neurons (MSNs). Despite physical intermingling of the MSNs, genetic ablation of plexin-D1 or sema3E results in functional and anatomical rearrangement of thalamostriatal synapses specifically in direct pathway MSNs without effects on corticostriatal synapses. Thus, our results demonstrate that Sema3E and Plexin-D1 specify the degree of glutamatergic connectivity between a specific source and target within the complex circuitry of the basal ganglia." Note: - Complexin-D1 and Sema3A together create a repulsive cue that repel neurons from making a synapse. - Because these proteins represent a repulsive cue that causes these neurons NOT to form a synapse, I have refrained from making the annotation to term 'regulation of synapse assembly'. Experimental description: - "plexin-D1flox/flox (plexin-D1f/f) mice41 and sema3E knock out (sema3E-/-) mice..."
Gene products: Plxnd1

Annotated activities:
1. activity of Plxnd1 [PMID 22179111]
   part of: synaptic target recognition (occurs in glutamatergic synapse (part of striatum)) [PMID 22179111]